Target: AARSD1
Organism: Homo sapiens
Identifier: Q9BTE6
Protein name: Alanyl-tRNA editing protein Aarsd1

Regulation collected from pathway and interaction resources:
1. FOXP3 (Forkhead box protein P3) regulates transcription of AARSD1 [HTRIdb; PMID 20554955]
2. Binding partners, no direction known: TRIM45 [HINT, HuRI; PMID 33961781]

Intercellular roles and location: intracellular